Prolipoproteins (cpd27921) in ModelSEED biochemistry

MetaCyc Prolipoproteins

Consumed in:
- H2O + Prolipoproteins <=> Lipoproteins + cleaved-lipoprotein-signal-peptide (rxn18136, EC 3.4.23.36)
- L-1-PHOSPHATIDYL-GLYCEROL + Prolipoproteins <=> DL-Glyceryl 1-phosphate + Diacylglycerol-Prolipoproteins (rxn25995)